Scopolamine Derivatives
Rattus norvegicus, Comparative Toxicogenomics Database, MeSH D012602

Interactions in context:
- Propofol inhibits the reaction [Scopolamine Derivatives results in increased activity of CHRM1 protein] (PMID 14534362)
- Scopolamine Derivatives binds to and results in increased activity of CHRM1 protein (PMID 14534362)
